Activation and signaling pathways of the MAPK Cascade: an overview of stimuli, cascades, and downstream targets: this detailed illustration outlines the four central signaling pathways within the MAPK framework: ERK5, ERK, JNK, and p38/MAPK
The role of MAPK pathway in gastric cancer: unveiling molecular crosstalk and therapeutic prospects. Weiwei Yuan, et al. J Transl Med. 2024;22(NA). PMC11667996, F1

Activation and signaling pathways of the MAPK Cascade: an overview of stimuli, cascades, and downstream targets: this detailed illustration outlines the four central signaling pathways within the MAPK framework: ERK5, ERK, JNK, and p38/MAPK. The ERK5 pathway (Mitogen-Activated Protein Kinase 7), alongside ERK (Extracellular Signal-Regulated Kinase), JNK (Stress-Activated Protein Kinase), and p38/MAPK (p38 Kinase), constitutes the core of this signaling network. These pathways are interconnected through a variety of molecular intermediaries, such as β-arrestin (β-suppressor protein), MKP (Mitogen-Activated Protein Kinase Phosphatase), and MKK3/6 (Mitogen-Activated Protein Kinase Kinase 3/6). Additionally, RAS (a pivotal small G protein in cell signaling), RAF (Rapidly Accelerated Fibrosarcoma, a kinase associated with cancer progression), and MEK (Mitogen-Activated Protein Kinase/ERK Kinase), serve as critical junctions in the transduction of signals that regulate cellular responses to external and internal cues

Candidate Homo sapiens genes, from OCR of the figure and alias matching: GRB2, TSC1, TSC2, IRAK4, IRAK1, SP1, TRAF6
